AKR1C3
Organism: Homo sapiens

Complexes listed under this subunit:
1. ProstaglandinD2_byAKR1C3: AKR1C3 x2 [CellChatDB, CellPhoneDB, PDB; PDB:7wqm, PDB:5hnu, PDB:7x3l, PDB:6f2u, PDB:9ffd, PDB:5hnt, PDB:7c7f, PDB:6gxk]